SBML model, repository rivm-syso/pfasPBK: PBK_PFAS

Generic PFAS PBK model implementation in Antimony based on the PFOA PBK model of Westerhout et al. (2024) without lifetime dynamics/equations.
Changes with respect to original model:
1) No lifetime dynamics/equations.
2) General model structure for PFAS.
3) Changed the calculation of CvenFree, Cven, CartFree and Cart to correctly present the free fraction.
4) Changed the 'Free' in the lung differential equation to 'FreeLun'.

Compartments: lung ; skin ; venous blood ; arterial blood ; gut ; liver ; adipose tissue ; kidney ; filtrate ; rest-of-body ; storage compartment of urine ; urine 

Species
- quantity in lung [lung]: symbol Alung; initial 0
- quantity in skin [skin]: symbol ASk; initial 0
- quantity in venous blood plasma [venous blood]: symbol AVen_Plas; initial 0
- quantity in arterial blood plasma [arterial blood]: symbol AArt_Plas; initial 0
- quantity in gut [gut]: symbol AGut; initial 0
- quantity in liver [liver]: symbol ALiv; initial 0
- quantity in fat [adipose tissue]: symbol AFat; initial 0
- quantity in kidney [kidney]: symbol AKid; initial 0
- quantity in filtrate [filtrate]: symbol AFil; initial 0
- quantity in delay [storage compartment of urine]: symbol ADelay; initial 0
- quantity in urine [urine]: symbol AUrine; initial 0
- quantity in rest-of-body [rest-of-body]: symbol ARest; initial 0

Reactions
1. _J0: quantity in lung [lung] <=> quantity in arterial blood plasma [arterial blood]
   rate = QCP * FreeLun * Alung / Lung
2. _J1: quantity in arterial blood plasma [arterial blood] <=> quantity in gut [gut]
   rate = QG * Free * AArt_Plas / Art_Plas
3. _J2: quantity in arterial blood plasma [arterial blood] <=> quantity in liver [liver]
   rate = QL * Free * AArt_Plas / Art_Plas
4. _J3: quantity in arterial blood plasma [arterial blood] <=> quantity in fat [adipose tissue]
   rate = QF * Free * AArt_Plas / Art_Plas
5. _J4: quantity in arterial blood plasma [arterial blood] <=> quantity in kidney [kidney]
   rate = QK * Free * AArt_Plas / Art_Plas
6. _J5: quantity in arterial blood plasma [arterial blood] <=> quantity in filtrate [filtrate]
   rate = Qfil * Free * AArt_Plas / Art_Plas
7. _J6: quantity in arterial blood plasma [arterial blood] <=> quantity in rest-of-body [rest-of-body]
   rate = QR * Free * AArt_Plas / Art_Plas
8. _J7: quantity in arterial blood plasma [arterial blood] <=> quantity in skin [skin]
   rate = QSk * Free * AArt_Plas / Art_Plas
9. _J8: quantity in gut [gut] <=> quantity in liver [liver]
   rate = QG * FreeG * AGut / Gut
10. _J9: quantity in filtrate [filtrate] <=> quantity in kidney [kidney]
   rate = Tm * AFil / Fil / (Kt + AFil / Fil)
11. _J10: quantity in filtrate [filtrate] <=> quantity in delay [storage compartment of urine]
   rate = Qfil * AFil / Fil
12. _J11: quantity in delay [storage compartment of urine] <=> quantity in urine [urine]
   rate = kurine * ADelay
13. _J12: quantity in liver [liver] <=> quantity in venous blood plasma [venous blood]
   rate = (QL + QG) * FreeL * ALiv / Liv
14. _J13: quantity in fat [adipose tissue] <=> quantity in venous blood plasma [venous blood]
   rate = QF * FreeF * AFat / Fat
15. _J14: quantity in kidney [kidney] <=> quantity in venous blood plasma [venous blood]
   rate = QK * FreeK * AKid / Kid
16. _J15: quantity in rest-of-body [rest-of-body] <=> quantity in venous blood plasma [venous blood]
   rate = QR * FreeR * ARest / Rest
17. _J16: quantity in skin [skin] <=> quantity in venous blood plasma [venous blood]
   rate = QSk * FreeSk * ASk / Skin
18. _J17: quantity in venous blood plasma [venous blood] <=> quantity in lung [lung]
   rate = QCP * Free * AVen_Plas / Ven_Plas

Rules and equations
- Lung = VlunC * BW
- Skin = FSkinExposed * BSA * SkinThickness / 1000
- Ven_Plas = VvenC * VPlasC * BW
- Art_Plas = VartC * VPlasC * BW
- Gut = VGC * BW
- Liv = VLC * BW
- Fat = VFC * BW
- Kid = VKC * BW
- Fil = VfilC * BW
- Rest = (FBW - VLC - VFC - VKC - VfilC - VGC - VPlasC - VlunC) * BW - Skin
- BSA = 9.1 * (BW * 1000)^0.666
- kurine = kurinec * BW^(-0.25)
- Tm = Tmc * BW^0.75
- FreeL = Free / PL
- FreeF = Free / PF
- FreeK = Free / PK
- FreeSk = Free / PSk
- FreeR = Free / PR
- FreeG = Free / PG
- FreeLun = Free / PLun
- QC = QCC * BW^0.75
- QCP = QC * (1 - Htc)
- QL = QLC * QCP
- QF = QFC * QCP
- QK = QKC * QCP
- Qfil = QfilC * QK
- QG = QGC * QCP
- QSk = QSkC * QCP
- QR = QCP - QL - QF - QK - QG - QSk

Parameters
BW (body weight) = 70 10^3 gram; QCC (cardiac blood output) = 300 litre 86400*second^-1 10^3 gram^-0.75; QFC (fraction cardiac output going to fat) = 0.052 dimensionless; QLC (fraction cardiac output going to liver) = 0.069 dimensionless; QKC (fraction cardiac output going to kidney) = 0.175 dimensionless; QfilC (fraction of kidney plasma flow to filtrate) = 0.2 dimensionless; QSkC (fraction cardiac output going to skin) = 0.058 dimensionless; QGC (fraction of cardiac output going to gut and the liver via portal vein) = 0.181 dimensionless; FBW (Fraction of the BW covered by the sum of the compartments) = 0.84 litre 10^3 gram^-1; VLC (fraction liver volume) = 0.026 litre 10^3 gram^-1; VFC (fraction fat volume) = 0.214 litre 10^3 gram^-1; VKC (fraction kidney volume) = 0.004 litre 10^3 gram^-1
VfilC (fraction filtrate compartment volume) = 0.0004 litre 10^3 gram^-1; VGC (fraction gut volume) = 0.0171 litre 10^3 gram^-1; VlunC (fraction lung volume) = 0.007 litre 10^3 gram^-1; VPlasC (fraction plasma volume) = 0.0428 litre 10^3 gram^-1; VartC (fraction arterial plasma volume) = 0.39 dimensionless; VvenC (fraction venous plasma volume) = 0.61 dimensionless; Htc (hematocrit) = 0.44 dimensionless; SkinThickness (skin thickness) = 0.1 10^-2 metre; FSkinExposed (fraction of skin exposed) = 0.05 dimensionless; MW (molar weight) = 414.07 gram mole^-1; logP = 4.81 dimensionless; VP (vapor pressure) = 2.34 10^3 gram metre^-1 second^-2
Tmc (maximum resorption rate) = 144000 10^-6 gram 86400*second^-1 10^3 gram^-0.75; Kt (resorption affinity) = 55 10^-6 gram litre^-1; kurinec (urinary elimination rate constant) = 0.0072 86400*second^-1 10^3 gram^0.25; Free (free fraction in plasma) = 0.02 dimensionless; PL (partition coefficient liver/plasma) = 2.2 dimensionless; PF (partition coefficient fat/plasma) = 0.04 dimensionless; PK (partition coefficient kidney/plasma) = 1.05 dimensionless; PSk (partition coefficient skin/plasma) = 0.1 dimensionless; PR (partition coefficient rest-of-body/plasma) = 0.12 dimensionless; PG (partition coefficient gut/plasma) = 0.05 dimensionless; PLun (partition coefficient lung/plasma) = 1.27 dimensionless